Mammalian disorder of sexual development
Organism: Homo sapiens. WikiPathways WP4842.
Classified as: ovarian dysfunction; granulosa cell; sexual dysfunction; signaling pathway; disorder of sexual development; Sertoli cell

Multiple genes in the genital ridge are of importance for the formation of the bipotential ridge. Several of these genes are WT1, EMX2, PBX1, and CBX2. After 7 weeks there is a differentiation between XY and XX gonads.

In the XX gonad, the absence of the gene SRY will result in the under expression of the SOX9 gene. This will have as a consequence that the SOX9 gene will not reach its threshold. Along with the expression of RSPO1 and WNT4, β-catenin is signalled and will lead to further inhibition of SOX9 and stimulation of FST and FOXL2. Both RSPO1 and WNT, as well as the combination of FST and FOXL2 are stimulated by NR5A1. This process will lead to the formation of the ovary due to the suppression of the formation of the testis, by inhibition of the genes. Due to the absence of androgens the female reproductive system can develop.

In the XY gonad the gene SRY is expressed in the pre-Sertoli cells leading to an upregulation of the SOX9 gene. In this upregulation NR5A1 has a promoting function to increase the SOX9 levels until it reaches its threshold level. once this level is reached a regulatory loop of FGF9 and PGD2 is activated to keep constant levels of SOX9. Another promoting factor of SOX9 is PGDS, this factor also stimulates the expression of SOX9. After the threshold levels are reached AMH is stimulated by SOX9. This stimulation is being catalysed by NR5A1, GATA4, WT1 and SOX8. AMH can then further stimulate AMHR2 and promote the regression of the Müllerian Ducts. AMH is possibly also involved in the suppression of genes involved in the formation of female structures, such as FOXL2 by DMRT1. When the Sertoli Cell is fully formed, it can induce the development of foetal Leydig cells via the DHH-pathway which produced INSL3. INSL3 is promoted by testosterone. Testosterone in itself is stimulated by NR5A1 and also stimulates the formation of 5-dihydrotestosterone (DHT). The stimulation of DHT is catalysed by SRD5A1. These factors together induce the formation of internal and external male genitalia.

How the pathway is wired (the order is not curated; it follows the arrows of the diagram):
1. PTGDS -> SOX9
2. SOX9 -> FGFR2
3. SOX9 stimulates DHH
4. SOX9 -> AMH (catalysed by GATA4)
5. FGFR2 -> SOX9
6. DHH stimulates INSL3
7. AMH -> AMHR2
8. AMHR2 -> Regression of paramesonephric ducts
9. (GATA4, RBFOX2, WT1) -> SRY
10. SRY -> SOX9 (catalysed by NR5A1)
11. PGD2 -> SOX9
12. cell -> Male internal genitalia
13. NR5A1 -> Testosterone
14. Testosterone -> INSL3
15. Testosterone -> DHT (catalysed by SRD5A1)
16. DHT -> Male external genitalia
17. cell is linked to cell
18. MAPK11 -| (RSPO1, WNT4)
19. MAPK11 -| SOX9
20. SOX9 -| FOXL2
21. RSPO1 -| SOX9
22. NR5A1 => (RSPO1, WNT4)
23. NR5A1 -> FST
24. WNT4 -> CTNNB1
25. CTNNB1 -| SOX9
26. CTNNB1 => (FST, FOXL2)
27. DMRT1 -| FOXL2

Also drawn, without a connecting line: FGF9; NR5A1; WT1; SOX8; EMX2; PBX1; CBX2

Members (25): SOX9, WT1, GATA4, AMH, FST, SOX8, CBX2, FOXL2, NR5A1, RBFOX2, INSL3, DHH, DMRT1, RSPO1, CTNNB1, SRD5A1, WNT4, PBX1, PTGDS, SRY, FGFR2, AMHR2, FGF9, EMX2, MAPK11

Compounds: Testosterone, PGD2, DHT

Diagram labels: Testis; Sertoli cell; Genital ridge; Bipotential ridge; Ovary; Granulosa cell
Literature for components:
- FOXL2: PMID 24758178
- DMRT1: PMID 27915330
- CTNNB1: PMID 24758178, 27915330
- FGFR2: PMID 24758178
- FGF9: PMID 24758178
- MAPK11: PMID 24758178
References:
- Bashamboo A et al. (2016) Mechanism of Sex Determination in Humans: Insights from Disorders of Sex Development. Sex Dev. PMID 27915330
- Kyriakou, A et al. (2015) Disorders of sex development: advances in genetic diagnosis and challenges in management Dovepress, 10.2147/AGG.S53226. DOI 10.2147/AGG.S53226
- Ostrer H (2014) Disorders of sex development (DSDs): an update. J Clin Endocrinol Metab. PMID 24758178